An enzyme

## Reaction
[(1->4)-N-acetyl-beta-D-glucosaminyl](m+n) + reduced acceptor + O2 = [(1->4)-N-acetyl-beta-D-glucosaminyl](m-1)-(1->4)-2-(acetylamino)-2-deoxy-D-glucono-1,5-lactone + [(1->4)-N-acetyl-beta-D-glucosaminyl]n + acceptor + H2O

## Reactions in KEGG
Chitin(n+m) + Reduced acceptor + Oxygen <=> [(1->4)-N-Acetyl-beta-D-glucosaminyl]n-(1->4)-N-acetyl-2-deoxy-2-amino-D-glucono-1,5-lactone + Chitin(m) + Acceptor + H2O (R11660)

## Substrates
[(1->4)-N-acetyl-beta-D-glucosaminyl](m+n); reduced acceptor; O2

## Products
[(1->4)-N-acetyl-beta-D-glucosaminyl](m-1)-(1->4)-2-(acetylamino)-2-deoxy-D-glucono-1,5-lactone; [(1->4)-N-acetyl-beta-D-glucosaminyl]n; acceptor; H2O

Name of this enzyme: lytic chitin monooxygenase
EC 1.14.99.53
Class: Oxidoreductases > Acting on paired donors, with incorporation or reduction of molecular oxygen > Miscellaneous
Systematic name: chitin, hydrogen-donor:oxygen oxidoreductase (N-acetyl-beta-D-glucosaminyl C1-hydroxylating/C4-dehdyrogenating)
Also called: LPMO (ambiguous); CBP21; chitin oxidohydrolase

## Comment
The enzyme cleaves chitin in an oxidative manner, releasing fragments of chitin with an N-acetylamino-D-glucono-1,5-lactone at the reducing end. The initially formed lactone at the reducing end of the shortened chitin chain quickly hydrolyses spontaneously to the aldonic acid. In vitro ascorbate can serve as reducing agent. The enzyme contains copper at the active site.

## Orthologs
lytic chitin monoxygenase (lpmo, K21713)

## History
EC 1.14.99.53 created 2017

## References
Vaaje-Kolstad G et al. An oxidative enzyme boosting the enzymatic conversion of recalcitrant polysaccharides. Science 330:219-22 (2010) PMID:20929773
Vaaje-Kolstad G et al. Characterization of the chitinolytic machinery of Enterococcus faecalis V583 and high-resolution structure of its oxidative CBM33 enzyme. J Mol Biol 416:239-54 (2012) PMID:22210154
Gudmundsson M et al. Structural and electronic snapshots during the transition from a Cu(II) to Cu(I)  metal center of a lytic polysaccharide monooxygenase by X-ray photoreduction. J Biol Chem 289:18782-92 (2014) PMID:24828494
Zhang H et al. Expression and characterization of a lytic polysaccharide monooxygenase from Bacillus thuringiensis. Int J Biol Macromol 79:72-5 (2015) PMID:25936286
